Organism: Pseudomonas syringae pv. syringae (strain B728a)

Sub-pathway: D-glycero-alpha-D-manno-heptose 7-phosphate and D-glycero-beta-D-manno-heptose 7-phosphate from sedoheptulose 7-phosphate
Step 1 of 1: Phosphoheptose isomerase, gene gmhA (Psyr_4115), UniProt Q4ZNX7, EC 5.3.1.28
  2 D-sedoheptulose 7-phosphate = D-glycero-alpha-D-manno-heptose 7-phosphate + D-glycero-beta-D-manno-heptose 7-phosphate [RHEA:27489]
  Cofactors: Zn(2+)
  Location: Cytoplasm
  Function: Catalyzes the isomerization of sedoheptulose 7-phosphate in D-glycero-D-manno-heptose 7-phosphate.
  Evidence for the pathway: by sequence model

Pathway: D-glycero-D-manno-heptose 7-phosphate biosynthesis (carbohydrate biosynthesis) in Pseudomonas syringae pv. syringae (strain B728a).
